# hsa-miR-4638-5p

Organism: Mus musculus
Source: miRTarBase
Content: experimentally tested microRNA to target interactions; genes are those of the organism named

Weak evidence from HITS-CLIP聽, PMID 24038734 (1):
Fbxo6
